Relations of Homo sapiens CLTCL1 in Comparative Toxicogenomics Database, through Pathway Commons
Gene-to-gene relations here were derived automatically, often by joining two papers through a shared chemical. They need not mean that one gene acts on the other.

CLTCL1 has its expression controlled by TGFB1 [PMID 30165855].
CLTCL1 is affected by (-)-epigallocatechin 3-gallate [PMID 22079256]; 17beta-estradiol [PMID 30165855, 31614463]; 4,4'-sulfonyldiphenol [PMID 31601247]; acrolein [PMID 32699268]; aflatoxin B1 [PMID 27153756]; all-trans-retinoic acid [PMID 33167477]; alpha-pinene [PMID 32699268]; amiodarone [PMID 19774075]; benzo[a]pyrene [PMID 27901495]; bisphenol A [PMID 31601247]; calcitriol [PMID 26485663]; carmustine [PMID 15980968]; copper(II) oxide [PMID 25470785]; cyclosporin A [PMID 20106945]; fulvestrant [PMID 31601247]; methylisothiazolinone [PMID 31629900]; ozone [PMID 32699268]; potassium chromate [PMID 22079256]; sunitinib [PMID 31533062]; volatile organic compound [PMID 32699268].